Porphyrin and chlorophyll metabolism in Zea mays
Subsystem of Published model iRS1563, a genome-scale metabolic model of Zea mays. It holds 23 reactions and 52 genes.
The model file names no subsystems; reactions are grouped by the subsystem or pathway that their identifiers have in BiGG, VMH, KEGG or MetaCyc, so a group may be only a fragment of its pathway.

1. Hemoglobin:oxygen oxidoreductase (alpha-methylene-oxydizing, hydroxylating)
   3 Oxygen + FADH2 + Hemoglobin ⇌ 3 H2O + FAD + CO + Biliverdin + Globin + Fe3+  (cytoplasm)
   Genes: LOC100127010 or LOC100127010

2. Uroporphyrinogen I carboxy-lyase
   4 H+ + Uroporphyrinogen I ⇌ 4 CO2 + Coproporphyrinogen I  (cytoplasm)
   Genes: LOC100279709 or LOC100283446 or LOC100284053 or AC198353.5_FG004 or LOC100274531 or LOC100273522 or LOC100283446 or LOC100383639

3. magnesium-protoporphyrin-IX 13-monomethyl ester,NADPH:oxygen oxidoreductase (hydroxylating)
   NADPH + Oxygen + H+ + Magnesium protoporphyrin monomethyl ester ⇌ H2O + NADP+ + 13(1)-Hydroxy-magnesium-protoporphyrin IX 13-monomethyl ester  (cytoplasm)
   Genes: GRMZM2G095782 and AC216010.3_FG001 and LOC100272459 and LOC100283773

4. magnesium-protoporphyrin-IX 13-monomethyl ester,NADPH:oxygen oxidoreductase (hydroxylating)
   NADPH + Oxygen + H+ + 13(1)-Hydroxy-magnesium-protoporphyrin IX 13-monomethyl ester ⇌ 2 H2O + NADP+ + 13(1)-Oxo-magnesium-protoporphyrin IX 13-monomethyl ester  (cytoplasm)
   Genes: NP_001152355

5. magnesium-protoporphyrin-IX 13-monomethyl ester,NADPH:oxygen oxidoreductase (hydroxylating)
   NADPH + Oxygen + 13(1)-Oxo-magnesium-protoporphyrin IX 13-monomethyl ester ⇌ 2 H2O + NADP+ + Divinylprotochlorophyllide  (cytoplasm)
   Genes: (LOC100285945 and LOC100285945) or LOC100283153

6. chlorophyllide-a:NADP+ oxidoreductase
   NADPH + H+ + Divinyl chlorophyllide a ⇌ NADP+ + Chlorophyllide  (cytoplasm)
   Genes: LOC103644011 or LOC100501392

7. chlorophyllide-a:phytyl-diphosphate phytyltransferase
   2 H+ + Chlorophyllide + Phytyl diphosphate → Diphosphate + Chlorophyll a  (cytoplasm)
   Genes: LOC100280465

8. chlorophyll chlorophyllidohydrolase
   H2O + Chlorophyll a → 2 H+ + Phytol + Chlorophyllide  (cytoplasm)
   Genes: LOC100284704 and LOC100280755

9. rxn04164
   Divinylchlorophyll a ⇌ Chlorophyll a  (cytoplasm)
   Genes: (LOC100383412 and LOC100383579 and LOC100383847 and LOC100383847) or (LOC100383599 and LOC100381818 and LOC100383599 and LOC100383599 and AC191387.3_FG009)

10. 5-aminolevulinate hydro-lyase (adding 5-aminolevulinate and cyclizing; porphobilinogen-forming)
   2 5-Aminolevulinate → 2 H2O + Porphobilinogen  (cytoplasm)
   Genes: LOC100280178 or LOC103630365

11. porphobilinogen:(4-[2-carboxyethyl]-3-[carboxymethyl]pyrrol-2- yl)methyltransferase (hydrolysing); porphobilinogen ammonia-lyase (polymerizing)
   H2O + 4 Porphobilinogen → 4 NH3 + Hydroxymethylbilane  (cytoplasm)
   Genes: GRMZM2G428518 or LOC100383593

12. Hydroxymethylbilane hydro-lyase(cyclizing)
   Hydroxymethylbilane ⇌ H2O + Uroporphyrinogen III  (cytoplasm)
   Genes: LOC100304380

13. S-Adenosyl-L-methionine:uroporphyrin-III C-methyltransferase
   2 S-Adenosyl-L-methionine + Uroporphyrinogen III → 2 S-Adenosyl-L-homocysteine + H+ + Precorrin 2  (cytoplasm)
   Genes: LOC100381658 or GRMZM2G009607 or LOC100284555

14. Uroporphyrinogen-III carboxy-lyase
   4 H+ + Uroporphyrinogen III ⇌ 4 CO2 + Coproporphyrinogen III  (cytoplasm)
   Genes: LOC541990 or LOC541990 or LOC100216831 or LOC541990 or LOC103650740 or LOC542587 or LOC103650740 or LOC542587 or LOC541990 or LOC541990 or LOC541828 or LOC541991

15. Coproporphyrinogen:oxygen oxidoreductase(decarboxylating)
   Oxygen + 2 H+ + Coproporphyrinogen III → 2 H2O + 2 CO2 + Protoporphyrinogen IX  (cytoplasm)
   Genes: LOC100282845

16. Protoporphyrinogen-IX:oxygen oxidoreductase
   Oxygen + Protoporphyrinogen IX → 2 H2O + 2 H+ + Protoporphyrin  (cytoplasm)

17. protoheme ferro-lyase (protoporphyrin-forming)
   Protoporphyrin + Fe2+ → Heme + 2 H+  (cytoplasm)
   Genes: LOC100501486

18. rxn05120
   Heme + 4 H+ → Heme O  (cytoplasm)
   Genes: (LOC103626132 and LOC103626132 and LOC103643294 and LOC100216938 and LOC100304265 and LOC100304265 and LOC103626132 and LOC103653328 and LOC100304265) or LOC100216938 or LOC100216938

19. Magnesium-protoporphyrin IX chelatase
   H2O + ATP + Magnesium + Protoporphyrin → ADP + Orthophosphate + 4 H+ + Magnesium protoporphyrin  (cytoplasm)
   Genes: LOC100283993

20. coproporphyrinogen-III:S-adenosyl-L-methionine oxidoreductase(decarboxylating)
   S-Adenosyl-L-methionine + Coproporphyrinogen III → 2 CO2 + L-Methionine + H+ + Protoporphyrinogen IX + 5'-Deoxyadenosine  (cytoplasm)
   Genes: LOC606449

21. (S)-4-Amino-5-oxopentanoate 4,5-aminomutase
   (S)-4-Amino-5-oxopentanoate → 5-Aminolevulinate  (cytoplasm)
   Genes: GRMZM2G062029 or GRMZM2G062029 or GRMZM2G062029 or LOC101202696

22. L-glutamate-semialdehyde: NADP+ oxidoreductase(L-glutamyl-tRNA(Glu)-forming)
   NADPH + H+ + L-Glutamyl-tRNA(Glu) → NADP+ + tRNA(Glu) + (S)-4-Amino-5-oxopentanoate  (cytoplasm)
   Genes: LOC542463

23. L-Glutamate:tRNA(Glu) ligase (AMP-forming)
   33 ATP + 26 L-Glutamate + 26 H+ + 12 tRNA(Glu) ⇌ 22 Diphosphate + 43 AMP + 6 L-Glutamyl-tRNA(Glu)  (cytoplasm)
   Genes: GRMZM2G062029 or (GRMZM2G062029 and GRMZM2G062029)